Text mining of the figure suggests these Homo sapiens genes: DGCR8, DROSHA, AGO2

Caption: TRBP in the exogenous and endogenous RNAi pathways. (A) Exogenous pathway mediated by siRNAs and shRNAs. Perfectly matched dsRNAs are bound by Dicer and TRBP and cleaved by Dicer to form 21- to 23-nucleotide (nt) siRNAs. The complex then recruits Ago2 and forms the RISC. After strand separation, the complex hybridizes to the complementary sequence in an mRNA. Ago2 mediates the cleavage of the mRNA. (B) Endogenous pathway mediated by miRNAs. Primary mRNAs (pri-miRNAs) are synthesized in the nucleus. They are bound by Drosha and DGCR8. Drosha cleaves them to form the precursor miRNA (pre-miRNA), which is an imperfectly matched dsRNA. Pre-miRNAs are exported to the cytoplasm via exportin5 (Exp5), where they are bound by TRBP and Dicer. Dicer cleaves them to form miRNAs. The RISC is then formed with Ago2. After strand separation, one miRNA strand targets the corresponding mRNA. The translation of this mRNA is generally repressed by a process that involves the recruitment of additional factors and the formation of processing bodies, but in some cases, cleavage of the target mRNA may occur (dotted arrow).
Paper: The Multiple Functions of TRBP, at the Hub of Cell Responses to Viruses, Stress, and Cancer. Sylvanne M. Daniels, et al. Microbiol Mol Biol Rev. 2012 Sep;76(3):652-666. PMC3429622, F4
Pathway figure: TRBP in the exogenous and endogenous RNAi pathways
